SUGP1: innate immunity interactions
Curated in InnateDB. Organism: Homo sapiens.

- BMI1 interacts with SUGP1 (physical association). coimmunoprecipitation, epithelial cell, prostate gland, PMID 24457600; affinity chromatography technology, PMID 24457600